Pathway figure: LncRNA, an Emerging Approach for Neurological Diseases Treatment by Regulating Microglia Polarization
Paper: LncRNA, an Emerging Approach for Neurological Diseases Treatment by Regulating Microglia Polarization. Xiaoyu Gao, et al. Front Neurosci. 2022;16:903472. PMC9289270, F1
Automatic matches of the figure's words to Homo sapiens gene names (unchecked): CXCR5, NR4A2, TLR7, IL13, TLR4, MYH9, MYD88, CH25H
Automatic matches of the figure's words to Mus musculus gene names (unchecked): Cxcr5, Nr4a2, Tlr7, Il13, Tlr4, Myh9, Myd88, Ch25h

Caption: Regulation mechanism of miRNA on microglia polarization. (1) Signaling pathway of M1 polarization regulated by miRNA. miR-21-5p acts on microglia through releasing pro-inflammatory substances, while miR-214-5p suppress the expression of CXCR5 and other pro-inflammatory substances like IL-6, IL-8, TNF-α. NF-κB is thought to be a common pro-inflammatory signal pathway. miR-409-3p can downregulate Nr4a2 (a suppressor of NF-κB) to activate microglia. MiR-138 may activate the TLR7 to promote NF-κB. (2) Signaling pathway of M2 polarization regulated by miRNA. The exosomes containing miR-223-3p, miR-30d-5p, or miR-126 may suppress the synthesis of inflammatory factors to inhibit the activation of microglia. There is some genetic expression may influence the polarization of microglia.miR-146a-5p may downregulate IRK1 and NFT5 to inhibit the activation of microglia. MiR-124-3p may suppress the expression of MYH9.miR-26b-5p may suppress the expression of CH25H. miR-873-5p may suppress the NF-κB signaling pathway, which is very common in inflammation. All these three miRNA can inhibit microglia polarization. TLR4 signal pathway is a common way to promote inflammation, while the inhibition of it can suppress the process. Exosomes of miR-93 may suppress the NF-κB signaling pathway through downregulating TLR4 expression. Similar exosomes of miR-216a-5p may activates the PI3K/AKT signaling pathway and the expression of NF-κB through the downregulation of TLR4 to promote the M2 microglia. IKK is a stimulators of NF-κB. miR-199b may downregulate IKK to inhibit NF-κB and microglia activation.
